Relations of Homo sapiens NHS-AS1 in Comparative Toxicogenomics Database, through Pathway Commons

NHS-AS1 is affected by gold molecular entity [PMID 34973136].